MNXR198069: 6-oxocamphor hydrolase

Reaction: [(1S)-4-hydroxy-2,2,3-trimethylcyclopent-3-enyl]acetate (MNXM1372154) + H(+) (MNXM1) = 6-oxocamphor (MNXM741705) + H2O (WATER)
Mass and charge balanced.
Compounds:
- [(1S)-4-hydroxy-2,2,3-trimethylcyclopent-3-enyl]acetate (MNXM1372154; chebi:64894), C10H15O3, charge -1, SMILES CC1=C(O)C[C@@H](CC(=O)[O-])C1(C)C
- H(+) (MNXM1; mnx:PROTON), H, charge 1, SMILES [H+]
- 6-oxocamphor (MNXM741705; metacycM:CPD-14304), C10H14O2, charge 0, SMILES CC1(C)[C@H]2CC(=O)[C@]1(C)C(=O)C2
- H2O (WATER; mnx:WATER), H2O, charge 0, SMILES [H]O[H]
EC numbers: 3.7.1.18 (6-oxocamphor hydrolase)

The same reaction in each source database:
- MetaCyc RXN-13332: 6-oxocamphor + H2O => [(1S)-4-hydroxy-2,2,3-trimethylcyclopent-3-enyl]acetate + H+
- Rhea 33415: bornane-2,6-dione + H2O = [(1S)-4-hydroxy-2,2,3-trimethylcyclopent-3-enyl]acetate + H(+)
